UDP-N-acetyl-D-glucosamine + G00015 <=> UDP + G10818
KEGG reaction R07622

Equation:
UDP-N-acetyl-D-glucosamine + G00015 <=> UDP + G10818

Enzymes:
- (EC 2.4.1.-)

Orthologs:
- alpha-1,3(6)-mannosylglycoprotein beta-1,6-N-acetyl-glucosaminyltransferase (MGAT5, K00744): human MGAT5
- mannosyl alpha-1,6-glycoprotein beta-1,6-N-acetyl-glucosaminyltransferase, isozyme B (MGAT5B, K09661): human MGAT5B
